JTE 013
Rattus norvegicus, Comparative Toxicogenomics Database, MeSH C471998

Interactions in context:
- [Colchicine co-treated with JTE 013] inhibits the reaction [Taurolithocholic Acid results in decreased activity of ABCC2 protein] (PMID 31300867)
- JTE 013 inhibits the reaction [Taurolithocholic Acid affects the localization of ABCC2 protein] (PMID 31300867)
- JTE 013 inhibits the reaction [Taurolithocholic Acid results in decreased activity of ABCC2 protein] (PMID 31300867)
- JTE 013 inhibits the reaction [Taurolithocholic Acid results in decreased activity of and affects the localization of ABCC2 protein] (PMID 31300867)
- JTE 013 inhibits the reaction [Taurolithocholic Acid results in increased phosphorylation of AKT1 protein] (PMID 31300867)
- JTE 013 inhibits the reaction [sphingosine 1-phosphate results in increased expression of ATG5 protein] (PMID 37169277)
- JTE 013 inhibits the reaction [sphingosine 1-phosphate results in increased expression of COL1A1 protein] (PMID 37169277)
- [JTE 013 binds to and results in decreased activity of S1PR2 protein] inhibits the reaction [[sphingosine 1-phosphate co-treated with Glucose] results in increased expression of FN1 protein] (PMID 22406263)
- [JTE 013 binds to and results in decreased activity of S1PR2 protein] inhibits the reaction [sphingosine 1-phosphate results in increased expression of FN1 protein] (PMID 22406263)
- JTE 013 inhibits the reaction [sphingosine 1-phosphate results in increased expression of FN1 protein] (PMID 37169277)
- JTE 013 inhibits the reaction [sphingosine 1-phosphate results in increased expression of IL18 protein] (PMID 37169277)
- JTE 013 inhibits the reaction [sphingosine 1-phosphate results in increased phosphorylation of and results in increased lipidation of MAP1LC3B protein] (PMID 37169277)
- JTE 013 inhibits the reaction [sphingosine 1-phosphate results in increased expression of NLRP3 protein] (PMID 37169277)
- JTE 013 inhibits the reaction [Taurolithocholic Acid results in increased activity of PRKACA protein] (PMID 31300867)
- [JTE 013 binds to and results in decreased activity of S1PR2 protein] results in decreased susceptibility to [sphingosine 1-phosphate co-treated with Glucose] (PMID 22406263)
- [JTE 013 binds to and results in decreased activity of S1PR2 protein] which results in decreased susceptibility to sphingosine 1-phosphate (PMID 22406263)
- JTE 013 inhibits the reaction [sphingosine 1-phosphate results in increased expression of S1PR2 protein] (PMID 37169277)

Effects on cell and tissue processes:
- JTE 013 results in increased neuronal action potential propagation, in Sensory Receptor Cells, Cells, Cultured (PMID 25880547)
- [JTE 013 binds to and results in decreased activity of S1PR2 protein] inhibits the reaction [sphingosine 1-phosphate affects positive regulation of cell population proliferation], in Mesangial Cells, Cells, Cultured (PMID 22406263)
- [JTE 013 binds to and results in decreased activity of S1PR2 protein] inhibits the reaction [[sphingosine 1-phosphate co-treated with Glucose] affects positive regulation of cell population proliferation], in Mesangial Cells, Cells, Cultured (PMID 22406263)
- [JTE 013 binds to and results in decreased activity of S1PR2 protein] inhibits the reaction [[sphingosine 1-phosphate co-treated with Glucose] affects regulation of ERK1 and ERK2 cascade], in Mesangial Cells, Cells, Cultured (PMID 22406263)
- [JTE 013 binds to and results in decreased activity of S1PR2 protein] inhibits the reaction [[sphingosine 1-phosphate co-treated with Glucose] affects regulation of p38MAPK cascade], in Mesangial Cells, Cells, Cultured (PMID 22406263)
